# C5x-C8y:*-*:C2y+C8y+O5x-C8y+C8y+O1a; N1c-N2b:O1b-*:C2b+N1y-C2b+N1y
KEGG reaction class RC03372 (atom-type changes at the reaction centre, the different atoms and the matched atoms)
